GW 501516
Homo sapiens, Comparative Toxicogenomics Database, MeSH C425931

GW 501516 results in increased expression of mRNA:
- ABCA1, NR1H2, NR1H3, PPARA, PPARD, PPARG (PMID 19201410)
- ANGPTL4, PDK4 (PMID 34627044)
- PLIN2 (PMID 23737761)
- PPARGC1A (PMID 23056435)
- PTGS2 (PMID 32238697)
- VDR (PMID 19667161)

GW 501516 binds to protein:
- PPARA, PPARD (PMID 23843199)
- PPARD (PMID 32407875)

GW 501516 results in increased activity of protein:
- PPARD (PMID 27551952)
- PPARG (PMID 16386710)

GW 501516 results in increased expression of protein:
- ABCA1 (PMID 19201410)

GW 501516 results in decreased expression of mRNA:
- CX3CR1 (PMID 19850645)

Interactions in context:
- [GW 501516 binds to PPARD protein] which results in increased expression of ABHD3 mRNA (PMID 16197558)
- [GW 501516 binds to PPARD protein] which results in increased expression of ACADM mRNA (PMID 16197558)
- [GW 501516 binds to PPARD protein] which results in increased expression of ACADVL mRNA (PMID 16197558)
- [GW 501516 binds to PPARD protein] which results in increased expression of ANGPTL4 mRNA (PMID 16197558)
- GW 501516 promotes the reaction [APOA1 protein results in increased secretion of Lipids] (PMID 19201410)
- GW 501516 inhibits the reaction [APP gene mutant form results in decreased expression of GCH1 protein] (PMID 22886847)
- GW 501516 inhibits the reaction [APP gene mutant form results in decreased expression of SOD1 protein] (PMID 22886847)
- GW 501516 inhibits the reaction [APP gene mutant form results in decreased expression of SOD3 protein] (PMID 22886847)
- GW 501516 inhibits the reaction [APP gene mutant form results in decreased phosphorylation of NOS3 protein] (PMID 22886847)
- GW 501516 inhibits the reaction [APP gene mutant form results in decreased susceptibility to Acetylcholine] (PMID 22886847)
- GW 501516 inhibits the reaction [APP gene mutant form results in increased abundance of 7,8-dihydrobiopterin] (PMID 22886847)
- GW 501516 inhibits the reaction [APP gene mutant form results in increased chemical synthesis of Superoxides] (PMID 22886847)
- GW 501516 inhibits the reaction [APP gene mutant form results in increased expression of CYBB protein] (PMID 22886847)
- GW 501516 inhibits the reaction [APP gene mutant form results in increased oxidation of and results in decreased abundance of sapropterin] (PMID 22886847)
- BCL6 mutant form inhibits the reaction [GW 501516 inhibits the reaction [TNF protein results in increased expression of CCL2 mRNA]] (PMID 23737761)
- BCL6 mutant form inhibits the reaction [GW 501516 inhibits the reaction [TNF protein results in increased expression of ICAM1 mRNA]] (PMID 23737761)
- BCL6 mutant form inhibits the reaction [GW 501516 inhibits the reaction [TNF protein results in increased expression of IL1B mRNA]] (PMID 23737761)
- BCL6 mutant form inhibits the reaction [GW 501516 inhibits the reaction [TNF protein results in increased expression of MMP9 mRNA]] (PMID 23737761)
- BCL6 mutant form inhibits the reaction [GW 501516 inhibits the reaction [TNF protein results in increased expression of MMP9 protein]] (PMID 23737761)
- BCL6 mutant form inhibits the reaction [GW 501516 inhibits the reaction [TNF protein results in increased expression of SELE mRNA]] (PMID 23737761)
- BCL6 mutant form inhibits the reaction [GW 501516 inhibits the reaction [TNF protein results in increased expression of VCAM1 mRNA]] (PMID 23737761)
- GW 501516 inhibits the reaction [TNF protein results in increased expression of CCL2 mRNA] (PMID 23737761)
- [GW 501516 binds to PPARD protein] which results in increased expression of CEBPA mRNA (PMID 16197558)
- [GW 501516 binds to PPARD protein] which results in increased expression of CPT1A mRNA (PMID 16197558)
- GW 501516 inhibits the reaction [Calcitriol results in increased expression of CYP24A1 mRNA] (PMID 19667161)
- [GW 501516 binds to PPARD protein] which results in increased expression of DDIT4 mRNA (PMID 16197558)
- [GW 501516 binds to PPARD protein] which results in increased expression of ECH1 mRNA (PMID 16197558)
- [GW 501516 binds to PPARD protein] which results in increased expression of FABP1 mRNA (PMID 16197558)
- [GW 501516 binds to PPARD protein] which results in increased expression of HADHA mRNA (PMID 16197558)
- [GW 501516 binds to PPARD protein] which results in increased expression of HMGCS2 mRNA (PMID 16197558)
- [GW 501516 binds to PPARD protein] which results in increased expression of HSDL2 mRNA (PMID 16197558)
- GW 501516 inhibits the reaction [TNF protein results in increased expression of ICAM1 mRNA] (PMID 23737761)
- GW 501516 inhibits the reaction [TNF protein results in increased expression of IL1B mRNA] (PMID 23737761)
- [GW 501516 binds to PPARD protein] which results in increased expression of KIZ mRNA (PMID 16197558)
- [GW 501516 binds to PPARD protein] which results in increased expression of LIPC mRNA (PMID 16197558)
- GW 501516 inhibits the reaction [TNF protein results in increased expression of MMP9 mRNA] (PMID 23737761)
- GW 501516 inhibits the reaction [TNF protein results in increased expression of MMP9 protein] (PMID 23737761)
- PPARD mutant form inhibits the reaction [GW 501516 inhibits the reaction [TNF protein results in increased expression of MMP9 protein]] (PMID 23737761)
- [GW 501516 binds to PPARD protein] which results in increased expression of NEDD9 mRNA (PMID 16197558)
- NR1H3 protein affects the reaction [GW 501516 results in increased expression of PPARA mRNA] (PMID 19201410)
- NR1H3 protein affects the susceptibility to GW 501516 (PMID 19201410)
- GW 501516 promotes the reaction [Indomethacin results in increased cleavage of PARP1 protein] (PMID 21400612)
- [GW 501516 binds to PPARD protein] which results in increased expression of PCK1 mRNA (PMID 16197558)
- [GW 501516 binds to PPARD protein] which results in increased expression of PDZK1 mRNA (PMID 16197558)
- [GW 501516 binds to PPARD protein] which results in increased expression of PLIN2 mRNA (PMID 16197558)
- PPARD mutant form inhibits the reaction [GW 501516 results in increased expression of PLIN2 mRNA] (PMID 23737761)
- [GW 501516 binds to PPARD protein] which results in increased expression of PLTP mRNA (PMID 16197558)
- [Calcitriol co-treated with GW 501516] results in increased expression of PPARA mRNA (PMID 19667161)
- [Calcitriol co-treated with GW 501516] results in increased expression of PPARD mRNA (PMID 19667161)
- GW 501516 binds to and results in increased activity of PPARD protein (PMID 23391484)
- [GW 501516 binds to PPARD protein] which results in increased expression of RNU7-65P mRNA (PMID 16197558)
- [GW 501516 binds to PPARD protein] which results in increased expression of SERPINE1 mRNA (PMID 16197558)
- [GW 501516 binds to PPARD protein] which results in increased expression of SLC22A7 mRNA (PMID 16197558)
- [GW 501516 binds to PPARD protein] which results in increased expression of SLC30A10 mRNA (PMID 16197558)
- [GW 501516 binds to PPARD protein] which results in increased expression of SULT2A1 mRNA (PMID 16197558)
- [GW 501516 binds to PPARD protein] which results in increased expression of TRIB2 mRNA (PMID 16197558)
- GW 501516 promotes the reaction [PPARD protein results in increased expression of SIRT1 mRNA] (PMID 20160399)
- cannabidiolic acid inhibits the reaction [GW 501516 results in increased expression of PTGS2 mRNA] (PMID 32238697)
- GW 501516 inhibits the reaction [TNF protein results in increased expression of SELE mRNA] (PMID 23737761)
- GW 501516 inhibits the reaction [TNF protein results in increased expression of VCAM1 mRNA] (PMID 23737761)
- [Calcitriol co-treated with GW 501516] results in increased expression of VDR mRNA (PMID 19667161)

Effects on cell and tissue processes:
- GW 501516 inhibits the reaction [TNF protein results in increased cell motility], in Pancreas, Cell Line, Tumor (PMID 23737761)
- cannabidiolic acid inhibits the reaction [GW 501516 results in decreased stress fiber assembly], in Breast, Cell Line, Tumor (PMID 32238697)
- GW 501516 results in decreased stress fiber assembly, in Breast, Cell Line, Tumor (PMID 32238697)
- GW 501516 inhibits the reaction [APP gene mutant form inhibits the reaction [Acetylcholine results in increased vasodilation]], in Aorta (PMID 22886847)
